Target: MRPL38
Organism: Homo sapiens
Identifier: Q96DV4
Protein name: Large ribosomal subunit protein mL38

Regulation collected from pathway and interaction resources:
- Binding partners, no direction known: ERG28 [HPRD, SPIKE; PMID 16169070]; GADD45GIP1 [HINT, HuRI, IntAct; PMID 33961781, 32296183]; HSPB3 [HPRD, SPIKE; PMID 16169070]; MRPL18 [HINT, HuRI, IntAct; PMID 25278503, 28892042, 30962385, 32737313, 32812867, 33243891, 33602856, 33910005, 33961781, 34127662, 34135318, 34135319, 34135320, 34315873, 34609277, 35177605, 35676484, 37141370, 37503168, 38042949, 32296183]; PRIM1 [HPRD, SPIKE; PMID 16169070]; PRMT6 [HINT, IntAct; PMID 33961781, 23455924]

Intercellular roles and location: intracellular